L-histidine degradation into L-glutamate in Bacillus cereus (strain B4264)

Class: Amino-acid degradation

Sub-pathway: N-formimidoyl-L-glutamate from L-histidine
Step 1 of 3: Histidine ammonia-lyase, gene hutH (BCB4264_A3760), UniProt B7HCD0, EC 4.3.1.3
  L-histidine = trans-urocanate + NH4(+) [RHEA:21232]
  Location: Cytoplasm
  Evidence for the pathway: by sequence model
Step 2 of 3: Urocanate hydratase, gene hutU (BCB4264_A3759), UniProt B7HCC9, EC 4.2.1.49
  4-imidazolone-5-propanoate = trans-urocanate + H2O [RHEA:13101]
  Cofactors: NAD(+)
  Location: Cytoplasm
  Function: Catalyzes the conversion of urocanate to 4-imidazolone-5-propionate.
  Evidence for the pathway: by sequence model
Step 3 of 3: Imidazolonepropionase, gene hutI (BCB4264_A3758), UniProt B7HCC8, EC 3.5.2.7
  4-imidazolone-5-propanoate + H2O = N-formimidoyl-L-glutamate [RHEA:23660]
  Cofactors: Zn(2+), Fe(3+)
  Location: Cytoplasm
  Evidence for the pathway: by sequence model
